OTX1: pathway-derived functional interactions
Reactome functional interaction network. Organism: Homo sapiens.

OTX1 is acted on by [expression control] CTBP2, TCF12.